Organism: Schizosaccharomyces pombe
Source: iPTMnet
Note: the organism is that of the substrates

Substrates (methylation sites) (1):
- rpl42 (60S ribosomal protein eL42): K55 (UniProt); PMID 20444689

Enzyme: set13
